Reaction: Lipid IV A with laurate + acyl carrier protein = Lipid IV A pseudomonas 2 3 2 3 Bis beta hydroxydeca dodecayl D glucosaminyl 1 6 beta D glucosamine 1 4 bisphosphate + Dodecanoyl-[acyl-carrier protein]
Not balanced or not checked.
Compounds:
- Lipid IV A with laurate (MNXM1093289; biggM:lipid4L_kt)
- acyl carrier protein (named as in the source reaction)
- Lipid IV A pseudomonas 2 3 2 3 Bis beta hydroxydeca dodecayl D glucosaminyl 1 6 beta D glucosamine 1 4 bisphosphate (MNXM1093293; biggM:lipidA_kt)
- Dodecanoyl-[acyl-carrier protein] (MNXM726234; keggC:C05223), C12H23OS*, charge 0, SMILES [*]SC(=O)CCCCCCCCCCC

The same reaction in each source database:
- BiGG: Acyl carrier protein + Lipid IV A  with laurate = Dodecanoyl-ACP (n-C12:0ACP) + Lipid IV A   pseudomonas  2 3 2 3  Bis beta hydroxydeca dodecayl  D glucosaminyl 1 6 beta D glucosamine 1 4  bisphosphate

Names: Endotoxin Synthesis lauroyl transferase kdo independent

Source identifiers: BiGG EDTXS5_kt
MetaNetX MNXR156136
